Possible Homo sapiens genes, matched automatically to the figure's text: ATP8A2, MTOR, RPTOR, MAP6, PRKAA1, PRKAA2, PRKAB1, PRKAB2, PRKAG1, PRKAG2, PRKAG3, WDTC1

Caption: Schematic representation of the link between EAAs availability, ATP production, and mTOR activation. ATP, ADP, AMP = adenosine tri-, di-, and monophosphate. AMPK = AMP-activated protein kinase. mTORC1 = mammalian target of rapamycin subunit 1. The blue arrows indicated the anabolic pathway, the red ones the catabolic pathway. Black arrow up = increase. Black arrow down = decrease
Paper: Amino Acids Supplementation in Cancer: What Do We Feed, the Patient or the Tumor?. Giovanni Corsetti, et al. Nutrients. 2025 Sep;17(17). PMC12429988, F3
Pathway figure: Link between EAAs availability, ATP production, and mTOR activation
